SynGO synapse annotation of Itgb1
Organism: Mus musculus
Type: Gene Ontology causal activity model
Rationale: ITGB1 was localized in synapses of hippocampal neurons. 16/01/2018 Pim - The experimental data in Fig.1f does not resolve the plasma membrane of the synapse. The localization of ITGB1 to the plasma membrane is inferred from the known membrane localization of the protein and the effectiveness of extracellular inhibitors of ITGB1 that perturbe actin-dynamics in the dendritic spine (only possible when the ITGB1 is TM-plasma membrane protein).. Experimental description: Materials and Methods HIPPOCAMPAL NEURON CULTURE, TRANSFECTION. Cultures of hippocampal neurons were prepared from embryonic day 15 (E15) to E16 mouse embryos.

Annotated activities:
1. activity of Itgb1 [cell-based assay, confocal microscopy, immunodetection assay: PMID 16467530]
   occurs in: synaptic membrane (part of glutamatergic synapse (part of hippocampal formation)) [PMID 16467530]

Gene products: Itgb1